Organism: Homo sapiens
Source: MitoCarta3.0 (Rath et al. 2021, PMID:33174596)

Members (7):
- ABAT (4-aminobutyrate aminotransferase): (matrix)
- ADHFE1 (alcohol dehydrogenase iron containing 1): (matrix)
- AKR7A2 (aldo-keto reductase family 7 member A2): (matrix)
- ALDH5A1 (aldehyde dehydrogenase 5 family member A1): (matrix)
- ALDH9A1 (aldehyde dehydrogenase 9 family member A1): (matrix)
- GLUD1 (glutamate dehydrogenase 1): (matrix)
- GLUD2 (glutamate dehydrogenase 2): (matrix)

Mitochondrial pathway: GABA metabolism
Parent terms: is a Amino acid metabolism
